MNXR172281: glucan 1,4-alpha-glucosidase

Reaction: 2 beta-D-glucose = nigerose + H2O
Mass and charge balanced.
EC numbers: 3.2.1.3 (glucan 1,4-alpha-glucosidase)

The same reaction in each source database:
- SABIO-RK 14409: H2O + Nigerose = 2 beta-D-Glucose
